One subsystem of OptFlux repository model iAP358, a genome-scale metabolic model of an organism that the file does not name: 8 reactions.

1. carB
   CO2 + 2 ATP + L-glutamine + H2O => 2 ADP + L-glutamate + carbamoyl phosphate + phosphate  (cytoplasm)

2. gadB
   L-glutamate => CO2 + 4-aminobutanoate  (cytoplasm)

3. glnA
   ATP + NH3 + L-glutamate => ADP + L-glutamine + phosphate  (cytoplasm)

4. gltB
   NADP(+) + 2 L-glutamate <=> 2-oxoglutarate + L-glutamine + NADPH  (cytoplasm)

5. gltD
   NADP(+) + 2 L-glutamate <=> 2-oxoglutarate + L-glutamine + NADPH  (cytoplasm)

6. carA
   CO2 + 2 ATP + L-glutamine + H2O => 2 ADP + L-glutamate + carbamoyl phosphate + phosphate  (cytoplasm)

7. glmS
   D-fructose 6-phosphate + L-glutamine <=> L-glutamate + D-glucosamine 6-phosphate  (cytoplasm)

8. nadE
   ATP + deamido-NAD(+) + L-glutamine + H2O => NAD(+) + AMP + L-glutamate + diphosphate  (cytoplasm)

Subsystem: Glutamate metabolism